MNXR105505: Amino Acid-Polyamine-Organocation (APC)

Reaction: glycine (MNXM29) [side 1] + L-glutamine (MNXM37) [side 2] = glycine (MNXM29) [side 2] + L-glutamine (MNXM37) [side 1]
Mass and charge balanced. Transport between compartments.
Compounds:
- glycine (MNXM29; chebi:57305), C2H5NO2, charge 0, SMILES [NH3+]CC(=O)[O-]
- L-glutamine (MNXM37; chebi:58359), C5H10N2O3, charge 0, SMILES NC(=O)CC[C@H]([NH3+])C(=O)[O-]
EC numbers: 2.A.3.8.1

The same reaction in each source database:
- BiGG r1544 (Amino Acid-Polyamine-Organocation (APC)): Glycine [cytosol] + L-Glutamine [extracellular] = L-Glutamine [cytosol] + Glycine [extracellular]
- VMH r1544: L-glutamine [cytosol] + Glycine [extracellular] => L-glutamine [extracellular] + Glycine [cytosol]
